MNXR135073: reaction in the MetaNetX namespace

Reaction: AH2 (MNXM1102421) + 3'-phosphoadenylyl sulfate (MNXM1104555) = A (MNXM35) + ADP (MNXM40333) + sulfite (MNXM726339)
Not balanced or not checked.
Compounds:
- AH2 (MNXM1102421; seedM:cpd11610)
- 3'-phosphoadenylyl sulfate (MNXM1104555; chebi:58339), C10H11N5O13P2S, charge -4, SMILES NC1=NC=NC2=C1N=CN2[C@@H]1O[C@H](COP(=O)([O-])OS(=O)(=O)[O-])[C@@H](OP(=O)([O-])[O-])[C@H]1O
- A (MNXM35; chebi:13193), H4*, charge 0, SMILES [H][*]([H])([H])[H]
- ADP (MNXM40333; chebi:456216), C10H12N5O10P2, charge -3, SMILES NC1=NC=NC2=C1N=CN2[C@@H]1O[C@H](COP(=O)([O-])OP(=O)([O-])[O-])[C@@H](O)[C@H]1O
- sulfite (MNXM726339; chebi:17359), O3S, charge -2, SMILES O=S([O-])[O-]

The same reaction in each source database:
- ModelSEED rxn05888: 3-phosphoadenylylsulfate + H+ + AH2 = ADP + Sulfite + A
